Moclobemide
Homo sapiens, Comparative Toxicogenomics Database, MeSH D020912

Moclobemide results in decreased activity of protein:
- MAOA (PMID 21923181)

Interactions in context:
- CYP2C19 protein results in increased metabolism of Moclobemide (PMID 12464242)
- Moclobemide inhibits the reaction [MAOA protein results in decreased amination of Serotonin] (PMID 26721607)

Effects on cell and tissue processes:
- Moclobemide results in increased regulation of heart rate, in Heart (PMID 15958107)
